L-proline biosynthesis in Salmonella typhimurium (strain LT2 / SGSC1412 / ATCC 700720)

Class: Amino-acid biosynthesis

Sub-pathway: L-glutamate 5-semialdehyde from L-glutamate
Step 1 of 2: Glutamate 5-kinase, gene proB (STM0321), UniProt P65792, EC 2.7.2.11
  L-glutamate + ATP = L-glutamyl 5-phosphate + ADP [RHEA:14877]
  Location: Cytoplasm
  Evidence for the pathway: by sequence model
Step 2 of 2: Gamma-glutamyl phosphate reductase, gene proA (STM0322), UniProt P40861, EC 1.2.1.41
  L-glutamate 5-semialdehyde + phosphate + NADP(+) = L-glutamyl 5-phosphate + NADPH + H(+) [RHEA:19541]
  Location: Cytoplasm
  Function: Catalyzes the NADPH-dependent reduction of L-glutamate 5-phosphate into L-glutamate 5-semialdehyde and phosphate. The product spontaneously undergoes cyclization to form 1-pyrroline-5-carboxylate.
  Evidence for the pathway: by sequence model
